Pathway figure: Phosphoglycerolipid structure and biosynthetic pathway
Paper: Plant Phosphoglycerolipids: The Gatekeepers of Vascular Cell Differentiation. Bojan Gujas, et al. Front Plant Sci. 2016;7:103. PMC4751917, F2
Automatic matches of the figure's words to Homo sapiens gene names (unchecked): DGKH, PLCB2, DGKG, PLCB1, PLCE1, DGKA, DGKB, DGKQ, SLC38A5, PLCB4, PLCD1, DGKZ, PLCB3, DGKK, DGKD, PLCD4, DGKE, PLCG2, PLCD3, SLC38A3, PLCG1, INPP5A, PIKFYVE, DGKI, FOXM1, PLCZ1

Caption: Phosphoglycerolipid structure and biosynthetic pathway. (A) Phosphoglycerolipid structure containing glycerol backbone, polar headgroup and fatty acids (represented by R1 and R2). Polar headgroup refers to choline, serine, ethanolamine or inositol. (B) Simplified view of the phosphoglycerolipid biosynthetic pathway. PtdIns, phosphatidylinositol; PtdIns3P, phosphatidylinositol 3-phosphate; PtdInsP(4,5)P2, phosphatidylinositol 4,5-bisphosphate; PtdIns4P, phosphatidylinositol 4-phosphate; PtdCho, phosphatidylcholine; Cho, choline; DAG, diacylglycerol; PA: phosphatidic acid; Ins(1,4,5)P3, inositol 1,4,5 triphosphate; PIP5K, PtdIns4P-5-KINASE; 5PTase, PHOSPHATIDYLINOSITOL 5′ PHOSPHATASE; PLC, PHOSPHOLIPASE C; NPC, NON-SPECIFIC PHOSPHOLIPASE C; DGK, DIACYLGLYCEROL KINASE.
